SFL2 regulon (part 1 of 3)
Candida albicans SC5314, YEASTRACT+

Systematic name: C5_04830W_A
Product: Sfl2p
Targets: 4508 genes: 214 with DNA binding evidence, 4475 with expression evidence, 181 with both
Sign: positive means that the factor raises the gene's expression

ChIP (direct evidence; PMID 28787458). Strain SN152. Condition: YPD growth at 37.C in 5% CO2. Genes bound (18):
BRG1, CHT2, DAG7, EFG1, GAL1, GAL10, GAL102, GAL7, HAP41, HGT1, MSB2, NRG1, PIR1, RHD1, SFL1, SSN6, TCC1, TEC1

ChIP-seq (direct evidence; PMID 28787458). Strain SC5314. Condition: YPD growth, 37.C, 5% CO2 during 6h. Genes bound (5):
CIT1, EFG1, NRG1, SDH2, SFL1

RT-PCR - wt vs mutant promoter sequence (direct evidence; PMID 28787458). Strain SC5314. Condition: YPD growth, 37.C, 5% CO2 during 24h. Genes positively regulated (2):
CIT1, MDH1-1

ChIP (direct evidence; PMID 28787458). Strain SN152. Condition: YPD medium 37.C. Genes bound (3):
EFG1, NRG1, SFL1

ChIP-seq (direct evidence; PMID 28787458). Strain SC5314. Condition: YPD growth during 6h, 37.C. Genes bound (3):
EFG1, NRG1, SFL1

ChIP (direct evidence; PMID 23966855). Strain SC5314. Condition: Lee's medium deprived of metionine (37oC). Genes bound (211):
AAF1, ADE2, AHR1, ALG6, ALS1, ALS3, ALS6, ALS7, AXL1, BCR1, BRG1, BUD5, C1_00790W_A, GAC1, HOT1, C1_01510W_A, C1_02730W_A, C1_03460C_A, C1_03870C_A, C1_04990C_A, C1_05150C_A, C1_05900W_A, C1_06320W_A, C1_06350W_A, C1_09320C_A,
C1_09330W_A, C1_09540W_A, C1_10140C_A, C1_10840C_A, C1_10850W_A, C1_11320C_A, C1_13100W_A, C1_13250W_A, C1_13330C_A, C2_01220W_A, C2_01750C_A, C2_01760C_A, MNN42, C2_03700W_A, C2_03950W_A, C2_05570C_A, C2_05580W_A, C2_05640W_A, C2_06570C_A, C2_08150W_A, IRF1, RHA1, C3_02660W_A, C3_04730C_A, C3_05440C_A,
C3_05450C_A, C3_05460W_A, C3_05990C_A, C3_06950W_A, C3_07550C_A, C4_00750C_A, C4_01300W_A, C4_02720C_A, C4_02740W_A, C4_03050C_A, C4_03530W_A, C4_04860W_A, C4_06420W_A, C5_00510W_A, C5_01090C_A, C5_01110W_A, C5_02510C_A, C5_02520W_A, C5_03140C_A, C5_03150W_A, C5_03430W_A, C5_04030W_A, C5_04140W_A, C6_00290W_A, C6_00490W_A,
C6_02090C_A, CMI1, C6_02330W_A, C6_02680W_A, C6_03880W_A, C7_00350C_A, C7_02140W_A, C7_02260W_A, C7_04210C_A, CCT2, CHT2, CLN3, CPH2, CRZ2, CR_00040C_A, CR_02630C_A, CR_03250C_A, CR_03260W_A, CR_03470W_A, CR_05210W_A, CR_06140W_A, CR_07830C_A, CR_09460C_A, CR_09530C_A, GNP2,
CSR1, CTA4, CUP9, CZF1, DAG7, DCK1, DEF1, DFI1, DIP5, EAP1, ECE1, ECM22, EFG1, FAA4, FAV2, FCR1, FCR3, FET31, FET34, FLC3, FUN31, GAC2, GAL1, GAL10, GAL102,
GAL7, GDS1, GLX3, GPX2, GRF10, GSC1, HAP41, HGC1, HGT1, HIP1, HIT1, HMS1, HNM1, HWP1, HYR1, IFA14, IFF8, IHD1, INO2, IPL1, ISW2, MDR1, MIG1, MSB2, NRG1,
OPT4, PGA31, PGA54, PGA61, PHM5, PHM7, PHO86, PIR1, PLC2, PTH2, RBR3, RBT1, RBT4, REX3, RFG1, RFX2, RHB1, RHD1, RHD3, RME1, RMT2, ROB1, SAP4, SAP7, SCH9,
SEF1, SFL1, SFL2, SFU1, SIM1, SPE2, SRR1, SSN6, STP2, SUT1, SWE1, TCC1, TEC1, TLO34, UME6, URA2, WOR1, WOR2, WOR3, WOR4, WSC1, WSC2, YOX1, YWP1, ZCF1,
ZCF21, ZCF31, tF(GAA)2, tF(GAA)3, tN(GUU)1, tP(UGG)2, tQ(UUG)5, tR(UCU)5, tS(GCU)2, tV(AAC)6, tY(GUA)4

Northern blot - wt vs TF mutant (indirect evidence; PMID 21205158). Strain SC5314. Condition: Lee's medium (37oC). Genes positively regulated (2):
ECE1, HWP1

Northern blot - wt vs TF overexpression (indirect evidence; PMID 21205158). Strain SC5314. Condition: Control. Genes positively regulated (2):
ECE1, HWP1

RT-PCR - wt vs TF mutant (indirect evidence; PMID 28787458). Strain SC5314. Condition: YPD growth, 37.C, 5% CO2 during 24h. Genes positively regulated (3):
CIT1, IDH1, MDH1-1

RT-PCR - wt vs TF mutant (indirect evidence; PMID 28787458). Strain SN152. Condition: YPD agar at 37.C in 5% CO2. Genes positively regulated (3):
CIT1, IDH1, MDH1-1

RT-PCR - wt vs TF mutant (indirect evidence; PMID 30252918). Strain SN152. Condition: Growth under flow conditions at 37.C. Genes positively regulated (3):
HWP1, HYR1, PGA10

RT-PCR - wt vs TF mutant (indirect evidence; PMID 30252918). Strain SN152. Condition: Growth under static conditions at 37.C. Genes positively regulated (2):
HWP1, HYR1

RT-PCR - wt vs TF mutant (indirect evidence; PMID 30996111). Strain SC5314. Condition: Lee's-GlcNAc agar at 37.C in 5% CO2. Genes negatively regulated (19):
AHR1, BRG1, CAG1, CDR3, CZF1, EFG1, MTLA1, MTLALPHA2, NRG1, OP4, RFG1, SFL1, SSN6, TUP1, WOR1, WOR2, WOR3, WOR4, ZCF21

RT-PCR - wt vs TF mutant (indirect evidence; PMID 30996111). Strain SC5314. Condition: Lee's-GlcNAc agar at 37.C in 5% CO2. Genes positively regulated (1):
NDT80

Western blot - wt vs TF overexpression (indirect evidence; PMID 31947778). Strain BWP17. Condition: GMM growth at 30.C. Genes negatively regulated (1):
SFL1

Microarray analysis - TF Over-expression vs WT (indirect evidence; PMID 23966855). Strain SN76. Condition: Grown overnight in YPD at 30°C, then inoculated into 50 ml Lee's medium lacking methionine and cysteine, with a starting OD600 of 0.3, and incubated for 4 hours at 37°C.. Transcription factor gene overexpression. Genes negatively regulated (589):
AAF1, AAT1, ACH1, ADAEC, ADE2, ADE5,7, ADR1, ALG7, ALR1, ALS2, ALS4, ALS7, ALT1, AOX2, APA2, APM4, AQY1, ARG4, ARG81, ARO9, ARP2, ASN1, ATF1, ATP18, BAT21,
BLP1, BRE1, NAA25, C1_00420W_A, C1_00520W_A, GAC1, C1_01250W_A, C1_01340C_A, C1_01490W_A, C1_01710W_A, C1_01750W_A, C1_02000W_A, C1_02020W_A, ATG5, C1_02210W_A, C1_02300W_A, C1_02890C_A, C1_02970W_A, ARP7, C1_03490W_A, C1_03660W_A, C1_03690W_A, C1_03750W_A, C1_03990W_A, C1_04110W_A,
C1_04700C_A, C1_04910C_A, C1_04960C_A, C1_04990C_A, C1_05190C_A, C1_05200C_A, C1_05660C_A, C1_05750C_A, C1_05950C_A, C1_06000W_A, C1_06350W_A, C1_06700W_A, C1_06870C_A, C1_07220W_A, C1_07280C_A, C1_07690C_A, C1_07820W_A, C1_07980C_A, C1_08040W_A, C1_08240C_A, C1_08610C_A, C1_09440W_A, C1_09470C_A, C1_09710C_A, C1_10140C_A,
C1_10190W_A, C1_10240C_A, C1_10310W_A, C1_10500W_A, C1_10560C_A, C1_10820C_A, C1_11020W_A, C1_11080W_A, C1_11530C_A, C1_11690W_A, CIS312, C1_11800C_A, C1_11850W_A, CWP419, C1_12000C_A, C1_12370W_A, C1_12840W_A, C1_12860C_A, C1_12920C_A, C1_13240W_A, C1_13250W_A, C1_13790C_A, APL1, C1_14190C_A, C1_14200W_A,
C1_14250C_A, C1_14310W_A, C1_14500C_A, C2_00270C_A, C2_01160W_A, ENT2, C2_01680C_A, C2_01750C_A, C2_01760C_A, C2_01820C_A, C2_02020W_A, C2_02050C_A, C2_02920W_A, C2_03340W_A, C2_03410W_A, C2_03500W_A, MNN42, CWR1, C2_04620W_A, C2_04730W_A, C2_04870C_A, C2_05400W_A, C2_05560W_A, C2_05640W_A, C2_05820W_A,
SKY2, C2_06660W_A, C2_06750C_A, C2_06760C_A, C2_06800C_A, C2_06950C_A, C2_07010W_A, HSH49, C2_07220W_A, C2_07270W_A, C2_07290W_A, C2_07440C_A, C2_07810W_A, C2_07840W_A, C2_07860W_A, C2_08390W_A, C2_08830W_A, C2_08850C_A, C2_08950W_A, C2_09000C_A, RHA1, C2_09630C_A, C2_09820W_A, C2_09830C_A, C2_09860C_A,
C2_09870W_A, C2_09910C_A, C2_10060C_A, C2_10160W_A, C2_10330C_A, C3_00940W_A, C3_01140W_A, C3_01900C_A, C3_01950C_A, C3_02060W_A, C3_02070C_A, C3_02120W_A, C3_02630C_A, C3_03130C_A, C3_03200C_A, C3_03370C_A, C3_03540W_A, C3_03570C_A, C3_03980C_A, QCR6, C3_04810C_A, C3_04920C_A, C3_05290C_A, C3_05330C_A, C3_05360C_A,
C3_05430W_A, C3_05450C_A, C3_05640W_A, C3_05680W_A, C3_05760W_A, C3_05790C_A, C3_05840W_A, C3_05940C_A, C3_06280W_A, C3_06440W_A, C3_06490W_A, C3_06520C_A, C3_06560W_A, TAF12, C3_06920W_A, C3_06990W_A, C3_07030C_A, C3_07280C_A, C3_07330W_A, C3_07690C_A, C3_07700W_A, C4_00320C_A, C4_00750C_A, C4_01300W_A, C4_01560C_A,
C4_01960C_A, C4_02110W_A, C4_02430W_A, C4_02670W_A, C4_02740W_A, C4_02920W_A, C4_03000C_A, DNF3, C4_03370C_A, C4_03720C_A, C4_03860C_A, C4_03920W_A, C4_03930C_A, C4_04120C_A, C4_04160W_A, C4_04660C_A, C4_04720W_A, C4_04760C_A, C4_04860W_A, C4_05380C_A, C4_05590W_A, C4_05850C_A, C4_05970W_A, C4_06420W_A, C4_06940C_A,
C5_00760W_A, C5_02190C_A, C5_02210W_A, C5_02500C_A, C5_02510C_A, C5_02640W_A, C5_02690W_A, SPT8, C5_03140C_A, C5_03510C_A, C5_04050W_A, C5_04180W_A, C5_04290C_A, C5_04720C_A, C5_05360C_A, C6_00290W_A, C6_00310W_A, C6_00980C_A, C6_01200W_A, C6_01450C_A, C6_02140W_A, C6_02420W_A, C6_02490C_A, C6_02530C_A, C6_02560W_A,
C6_02680W_A, C6_03180C_A, C6_03370W_A, C6_03470W_A, C6_04150W_A, C7_00420C_A, MSC3, C7_01490W_A, C7_01660C_A, C7_01690W_A, C7_01720W_A, C7_01910C_A, C7_02110W_A, C7_02170C_A, C7_02210W_A, C7_02220C_A, C7_02550C_A, C7_02600C_A, C7_02610C_A, C7_02660C_A, C7_03560W_A, C7_03680W_A, C7_03730C_A, C7_03780C_A, C7_03980W_A,
CDC73, CDR1, CDS1, CHT3, CKB1, CKS1, CMK1, COI1, CPP1, CR_00600C_A, CR_02510W_A, CR_02670C_A, CR_02700W_A, CR_02880W_A, CR_03250C_A, CR_03260W_A, CR_03460W_A, CR_03470W_A, CR_04500C_A, CR_04610C_A, CR_04730W_A, CR_04830C_A, CR_04850C_A, CR_04860C_A, CR_04920W_A,
SAP155, CR_05210W_A, CR_05560W_A, CR_05980W_A, HRD1, CR_07170W_A, CR_07870W_A, CR_08310C_A, CR_09100C_A, CR_09460C_A, CR_09490W_A, CR_09500C_A, CR_09620C_A, GNP2, CR_09930W_A, CR_10770W_A, CSC25, CSP37, CTA4, CTP1, CUP2, CUP9, CWH8, DAG7, DCP2,
DCR1, DFG16, DLD1, DNA2, DRE2, DSE1, DUN1, DUR1,2, DUR7, ECM15, ECM21, ECM22, ECM42, EHT1, EMP46, ENG1, EPL1, ERP5, ESA1, FCR1, FCY21, FCY24, FEN12, FGR23, FGR27,
FGR41, FKH2, FLC1, FLC3, FMA1, FMP27, FOX2, FOX3, FRE10, FRP1, FRP2, FTH1, FUN31, GAL7, GAP1, GAP5, GAP6, GBP2, GCN20, GCV1, GDA1, GDH2, GLN1, GLT1, GPM2,
GRR1, GSY1, GUT2, HAP41, HAP42, HDA1, HEM1, HEM15, HGT2, HHO1, HIP1, HIS1, HIS5, HIS7, HMS1, HNT1, HOS3, HTB1, HYM1, ICL1, IDP1, IFF4, IFF6, ILV1, ILV2,
ILV5, IML2, KCS1, KGD1, KGD2, KIS1, KOG1, KTR4, LAB5, LEU2, LPD1, LTP1, LYS12, LYS144, MAF1, MCR1, MDH1, MDH1-1, MDM34, MHP1, MIG1, MIH1, MIR1, MIT1, MLS1,
MNL1, MNN22, MNN4, MRF1, MSB1, MSN4, MSO1, MSS4, MSU1, MTM1, NCE102, NDT80, NHX1, NIT2, NIT3, NRG1, NTH1, OPT1, OPT3, ORF298, OYE32, PDE2, PDK2, PEX17, PEX19,
PEX5, PEX7, PFK26, PGA10, PGA53, PGA6, PGA62, PGA7, PHO84, PHO85, PHO86, PHO87, PHO91, PIR1, PKC1, PLB1, PLB3, PLB4.5, PMI1, PMM1, PMT1, PMT6, POR1, POT1, PRD1,
PRO1, PRO2, PRP8, PRR2, PSF2, PSP1, PST3, PTC6, PTP2, PTR22, PUT1, PXA1, PYC2, RAD16, RAM2, RAS2, RAV2, RBE1, RFC3, REP1, RFG1, RGA2, RGS2, RHD1, RHD3,
RHR2, RIM101, RIM20, RIM21, RIP1, RME1, ROB1, ROD1, RPD31, RPL15A, RPL16A, RPN10, RPN7, RPS20, RPS8A, RRP42, RSN1, RVB2, RVS162, RXT3, SAH1, SAM37, SAM4, SAM50, SCW11,
SDH1, SDH2, SEC14, SEC2, SEC20, SEC7, SER1, SFL1, SHA3, SIM1, SIN3, SIP5, SIT1, SKI2, SLC1, SMI1, SNF4, SNF7, SNO1, SNT1, SNX4, SOK1, SPC19, SRV2, SSN6,
STB3, STP1, STP2, STP4, STV1, SUB2, SUI1, TCO89, TEA1, THI6, THR1, THR4, TIM10, TPK1, TPO3, TPS3, TRP5, TRS33, TRX1, TYE7, URK1, VMA22, VMA5, VPH1, VPS35,
WOR4, XOG1, YAH1, YCP4, YHB4, YHM2, YWP1, ZCF15, ZCF16, ZCF21, ZCF23, ZCF24, ZCF31, CR_01860W_A

Microarray analysis - TF Over-expression vs WT (indirect evidence; PMID 23966855). Strain SN76. Condition: Grown overnight in YPD at 30°C, then inoculated into 50 ml Lee's medium lacking methionine and cysteine, with a starting OD600 of 0.3, and incubated for 4 hours at 37°C.. Transcription factor gene overexpression. Genes positively regulated (555):
AAP1, ACB1, ACF2, ACP1, ADH1, ADH2, AGM1, ALD5, ALO1, ALP1, ALS9, AMS1, ANB1, APT1, ARF3, ARX1, ASF1, ASR2, ASR3, ATP9, ATX1, AVT7, AYR1, AYR2, BAT22,
BET2, BMS1, BMT3, BNA4, BUD14, BUD21, BUD23, BZZ1, C1_00090W_A, C1_00200C_A, C1_00310W_A, C1_00330C_A, C1_00540C_A, TSC13, C1_01210W_A, C1_01840C_A, C1_01910W_A, C1_02690C_A, PMP5, C1_02730W_A, TCB3, C1_03280W_A, C1_04200C_A, RPN13, C1_04490W_A,
C1_04530C_A, C1_04560W_A, C1_04580C_A, C1_04600C_A, C1_04940C_A, C1_05210C_A, C1_05230W_A, C1_05740C_A, C1_05900W_A, C1_06190C_A, C1_06200W_A, C1_06270W_A, C1_06480C_A, C1_06770W_A, C1_06800W_A, C1_06840C_A, C1_07530W_A, C1_07850C_A, C1_08680C_A, C1_09220W_A, C1_09240C_A, C1_09320C_A, C1_09330W_A, C1_09750W_A, C1_09790C_A,
C1_09910C_A, C1_10620W_A, C1_10970W_A, C1_11000C_A, C1_11200W_A, C1_11250W_A, C1_11320C_A, C1_11670W_A, C1_11730W_A, C1_13190W_A, C1_13280C_A, C1_13720W_A, C1_13810W_A, C1_14060W_A, C1_14470W_A, C1_14480W_A, C1_14530W_A, HMA1, C2_00180C_A, C2_00190C_A, C2_00230W_A, C2_00740C_A, C2_00790C_A, C2_00820W_A, C2_01070W_A,
NRI1, C2_01440C_A, C2_02000W_A, C2_02170W_A, C2_02310W_A, C2_02330W_A, C2_02410W_A, C2_02670C_A, C2_02870W_A, C2_03020C_A, C2_03530W_A, C2_03560C_A, C2_04080W_A, C2_04180C_A, C2_04300C_A, C2_04410W_A, C2_04480W_A, C2_04750W_A, C2_05040C_A, C2_05300C_A, ECS2, C2_05580W_A, C2_05590C_A, C2_06160W_A, C2_06260W_A,
C2_06630C_A, C2_06920C_A, C2_07190C_A, C2_07390C_A, C2_07700C_A, C2_07720C_A, C2_08180C_A, C2_08540C_A, C2_08840W_A, C2_09510C_A, C2_09660W_A, C2_10470C_A, C3_00420W_A, C3_00470W_A, C3_00620C_A, C3_01020W_A, C3_01130C_A, C3_01180C_A, C3_01540W_A, C3_01820W_A, C3_01850W_A, C3_02010C_A, C3_02020W_A, C3_02180C_A, C3_02710W_A,
C3_02790W_A, C3_02910W_A, C3_03020W_A, C3_03230C_A, C3_03690W_A, C3_03920W_A, C3_03930W_A, C3_06260C_A, C3_06370C_A, C3_06390W_A, C3_06420C_A, C3_06660C_A, C3_06670C_A, C3_06760W_A, C3_07130W_A, C3_07140C_A, C3_07400W_A, C3_07460W_A, C3_07490W_A, C3_07600W_A, C3_07740W_A, C4_00080C_A, C4_00810C_A, C4_00850C_A, C4_01230C_A,
C4_01240C_A, C4_01420W_A, C4_01500W_A, C4_01860C_A, C4_02420C_A, CAC1, C4_02960W_A, C4_03080W_A, C4_03500C_A, C4_04380C_A, C4_04440W_A, C4_04520W_A, SEG1, C4_05650W_A, C4_06140C_A, C4_07040W_A, C4_07060W_A, C4_07170C_A, C4_07240W_A, C5_00130C_A, C5_00160W_A, C5_00260W_A, EIP1, C5_00800C_A, C5_01050C_A,
C5_01220W_A, C5_01440C_A, C5_01560C_A, C5_02320C_A, C5_02330W_A, SRG1, C5_02660C_A, C5_02820C_A, C5_03290C_A, C5_03430W_A, C5_03460C_A, C5_03800W_A, C5_03910C_A, C5_03920C_A, C5_03940C_A, C5_04170W_A, C5_04260W_A, C5_04470C_A, C5_04860C_A, C5_05210W_A, C5_05250C_A, C5_05460C_A, C6_00080C_A, C6_00090W_A, C6_00250W_A,
OCT1, C6_00380C_A, C6_00400C_A, C6_00550W_A, GPX31, AIP5, C6_01950C_A, C6_02090C_A, C6_02180W_A, C6_02330W_A, C6_02380W_A, C6_02410W_A, C6_02450W_A, C6_02720C_A, C6_03260W_A, C6_03380W_A, C6_03590C_A, C6_04420W_A, C6_04450W_A, C6_04560W_A, C7_00070C_A, C7_00150W_A, C7_00160C_A, C7_00350C_A, C7_00490C_A,
C7_01210C_A, C7_01390W_A, C7_01500W_A, C7_01680C_A, EPT1, C7_02920W_A, C7_03030W_A, C7_03150W_A, SSQ1, C7_04260W_A, CAM1, CAN3, CCP1, CCT3, CDC10, CDC11, CDC3, CDC68, CFL2, CHK1, CHL4, CHO1, CHS3, CHS7, CIP1,
CMD1, CNB1, COQ5, COX3A, COX5, COX7, CRD2, CRL1, CRP1, CR_00230W_A, CR_00310C_A, CR_00670C_A, CR_00720W_A, CR_00750C_A, CR_01280C_A, CR_01340W_A, CR_01370C_A, CR_01420W_A, GPI15, CR_01440C_A, CR_01770C_A, CR_01790C_A, CR_02120C_A, CR_02270C_A, CR_02550C_A,
CR_03200C_A, SEC63, CR_04170W_A, CR_04240C_A, VPS75, CR_06510W_A, ORC5, CR_06980W_A, CR_07200W_A, CR_07220C_A, CR_07250C_A, CR_07660C_A, CR_08450C_A, CR_09070C_A, CR_09140C_A, CR_09150W_A, CR_09530C_A, CR_09940W_A, CR_10060W_A, CR_10610C_A, CR_10640W_A, CR_10730C_A, CR_10830C_A, CTR1, CYB2,
DCK1, DDR48, DFI1, DOG1, DPM1, DRG1, ECE1, ECM4, EFB1, EGD2, ELP3, ENP1, ERF1, ERG10, ERG12, ERG13, ERG24, ERG25, ERG4, ERG6, FAD3, FAR1, FAV2, FCR3, FCY2,
FESUR1, FET99, FGR2, FGR22, FGR39, FRS2, FTR2, FUM11, GCF1, GIN1, GIT1, GLC3, GLG2, GLX3, GPA2, GPX2, GWT1, GYP2, GYP5, HBR1, HGT14, HGT18, HGT19, HHF1, HNM1,
HSL1, HSP60, HSP70, HSP90, HTS1, HWP1, HXK2, HYR1, IDI1, IDP2, IFA14, IFD3, IHD1, KAR9, KEX2, KIN3, KIP4, LAT1, LRO1, LSC1, LYS21, MAK16, MAK21, MAK5, MEA1,
MET4, MGM101, MKK2, MNN12, MNN15, MNN24, MNN9, MNR2, MPH1, C5_01700W_A, MRP17, MRP8, MRPL19, MRV2, MSB2, MSH6, MSS116, MUM2, NAD4, NAG3, NCE4, NGT1, NIK1, NMD3, NOG1,
NOP4, NRG2, NSA1, NSP1, OPI3, OPT7, PAM18, PAN6, PCL2, PCT1, PDC12, PEP3, PES1, PGA13, PGA16, PGA23, PGA31, PGA41, PGA56, PHM7, PHO13, PHR1, PLC2, PLD1, PMA1,
PRM9, PRN3, PRN4, PRX1, PSA2, PSD1, PST1, PST2, PTC2, PWP1, RAD1, RAX1, RBT4, RCA1, REX3, RFX2, RHO1, RHO3, RIO2, RLP24, RNH1, RPA135, RPS23A, RPS27A, RPT4,
RRS1, RSM22, RSR1, SAC6, SAM2, SAM35, SAP4, SAP5, SAP6, SAR1, SBA1, SCO1, SDA1, SEC6, SEC61, SEC62, SEN2, SES1, SET1, SFL2, SGT1, SOD1, SOL3, SOU1, SPE1,
SPE3, SPO7, SPS20, SSZ1, STF2, SUN41, SWE1, SWI6, TBP1, TCP1, TDH3, TEC1, TEF2, THI13, TIF11, TIF5, TIM8, TLO1, TLO13, TLO16, TLO34, TLO9, TMA19, TOM22, TOS1,
TPM2, TPS2, TRP1, TRP2, TRY3, TUB1, TUF1, TYS1, UAP1, UBI4, UCF1, UME6, UPC2, UTP5, VAS1, VPS1, WBP1, WH11, WOR3, YBN5, YMC1, YMC2, YNK1, YPT52, YPT72,
YRB1, YVC1, ZCF38, ZCF9, CR_05040W_A

Microarray analysis - wt vs TF overexpression (indirect evidence; PMID 23966855). Strain SC5314. Condition: Lee's medium deprived of metionine (37oC). Genes negatively regulated (258):
ABC1, ADE17, VIP1, AGC1, AGE3, AGP3, ALS1, ALS5, ALS6, AMO1, APL2, ARD, ARE2, ARG1, ARG3, ARO10, ARO80, ASG1, ATG15, ATM1, BMT1, BMT6, C1_01530C_A, C1_01950C_A, C1_02030C_A,
C1_02040C_A, C1_02100W_A, C1_03140W_A, C1_04090C_A, C1_05540C_A, C1_05650W_A, SKY1, C1_06340W_A, C1_06390W_A, C1_08630W_A, C1_08820C_A, C1_09110W_A, C1_09610W_A, C1_11940C_A, C1_12540W_A, C1_12740W_A, ATG12, C1_14630C_A, C2_02490C_A, C2_02820C_A, C2_03110W_A, C2_03490C_A, C2_04400W_A, C2_05330C_A, C2_05810W_A,
C2_06520C_A, C2_08100W_A, C2_08700C_A, FPK1, C2_09280C_A, C2_09620W_A, C2_09880C_A, C2_09980W_A, C2_10050W_A, C2_10170C_A, C2_10600W_A, C2_10830W_A, C3_00680C_A, PMP3, C3_01940C_A, C3_03210W_A, DNF1, C3_04210W_A, C3_04230W_A, C3_04840C_A, NUS1, C3_05850W_A, C3_06550C_A, C3_06610W_A, C3_07590W_A,
C4_00590C_A, C4_01340W_A, C4_01800W_A, C4_01840C_A, C4_02520C_A, C4_02570C_A, C4_02720C_A, C4_03190W_A, C4_03200C_A, C4_03400W_A, C4_03700W_A, C4_03960W_A, C4_05390W_A, C4_05400C_A, C4_06910W_A, C5_00610C_A, C5_00780C_A, C5_01960C_A, C5_02680W_A, C5_03490C_A, C5_03560W_A, C5_03780C_A, C5_03960W_A, C5_03970W_A, C5_04030W_A,
C5_04120C_A, C5_05040W_A, C6_00560W_A, C6_00810C_A, C6_02020C_A, C6_02280W_A, VPS9, C7_00310C_A, C7_00770W_A, C7_01170C_A, C7_01430C_A, C7_02530C_A, C7_03350C_A, C7_03460W_A, C7_04090C_A, CAT2, CAT8, CDC34, CDR4, CHT2, CIT1, CLG1, CPA1, CPA2, CRZ1,
CR_00130C_A, CR_00270C_A, CR_01180W_A, CR_01260W_A, CR_01320C_A, CR_01630C_A, CR_02570C_A, CR_04600W_A, CIS305, MDM36, CR_06290C_A, CR_06430W_A, YBH3, CR_06570C_A, CR_06790C_A, CR_06930W_A, CR_07120C_A, CR_07830C_A, CR_08000C_A, CR_08980C_A, SLP3, CR_09410W_A, CR_09990W_A, CR_10120C_A, CR_10420W_A,
CSH1, CYK3, CZF1, DAO1, DBF2, DEM1, DFR1, DOT4, DQD1, DUR4, EAP1, EBP1, ECM18, ECM3, ECM38, EHD3, FAS2, FAV1, FCY23, FET31, FET34, FHL1, FTR1, GAC2, GAL102,
GAP2, GCN4, GDS1, GEA2, GLN3, GRX1, HAC1, HAP3, HAP43, HGT1, HGT12, HGT4, HSK3, HYR4, IFD6, IRA2, IRO1, JEN2, LAP4, LEU1, LIG1, LPG20, MDS3, MED19, MIS11,
MNN45, MOH1, MRS7, OPT2, OPT5, ORM1, PAM17, PBP2, PCL5, PEX13, PEX14, PEX22, PGA38, PGA45, PGA55, PGI1, PHR2, POL2, PPS1, PTC8, PTH2, PXA2, RAD9, RBR2, RPL4B,
RPM2, RPN4, RTA3, RTA4, RTG3, SAC7, SEC65, SEF1, SET2, SET6, SFC1, SFP1, SGA1, SLA1, SLP2, SLY41, SPF1, SRD1, SRR1, SSB1, STD1, SUR7, SYG1, TIM17, TNA1,
TPO4, UEC1, UGP1, YAK1, YIM1, ZCF13, ZCF4, ZCF7

Microarray analysis - wt vs TF overexpression (indirect evidence; PMID 23966855). Strain SC5314. Condition: Lee's medium deprived of metionine (37oC). Genes positively regulated (171):
ACC1, ADH5, AGT1, AHP1, ALS3, ARA1, ASG7, ATS1, BBC1, BEM2, C1_00160C_A, C1_00980W_A, C1_01510W_A, C1_02330C_A, C1_02740C_A, C1_02780W_A, C1_03240W_A, C1_03790C_A, IFD1, C1_04120C_A, C1_04590W_A, C1_05320C_A, C1_05630C_A, C1_05790W_A, C1_05890W_A,
C1_05920W_A, C1_06250W_A, C1_06620C_A, C1_07640C_A, C1_11610C_A, C1_12250C_A, C1_13490C_A, C1_13690C_A, C1_13820C_A, C2_02040W_A, C2_02220C_A, C2_03150C_A, C2_05760C_A, C2_07180W_A, C2_07280W_A, C2_07710W_A, C2_08740W_A, IRF1, C2_09810C_A, C3_00030C_A, C3_00640W_A, C3_05880C_A, C3_07540C_A, C4_00820W_A, C4_00880W_A,
C4_02340W_A, C4_03090W_A, C4_03460C_A, C4_04510W_A, C4_04820C_A, C4_06620C_A, C4_07130W_A, C5_00060C_A, C5_00100C_A, C5_01590W_A, C5_02010C_A, C5_02480W_A, C5_02520W_A, CSU52, C5_04790C_A, C5_05070W_A, COR1, C5_05240C_A, C6_00230W_A, C6_00680C_A, C6_01560W_A, C6_02880W_A, C6_03570W_A, C6_04100W_A, C6_04190C_A,
C7_00010C_A, C7_00260C_A, C7_00500W_A, C7_03160W_A, C7_03860W_A, C7_04210C_A, CAM1-1, CCT6, CDC37, CDR3, CFL5, CHA1, CHS4, CLA4, COX11, COX3B, CR_00880W_A, CR_01490C_A, CR_01820W_A, CR_03000C_A, CR_04300W_A, CR_07260C_A, CR_08520C_A, CR_10600C_A, CSI2,
CSP2, CTA26, CYP1, DEF1, EFT2, ENO1, ERG1, ERG11, ERG251, ERV25, FAB1, FBA1, GCY1, GRE3, GRP2, HCM1, HCR1, HEM13, HEX1, HGC1, HGT7, HOM6, HXK1, IRR1, KRR1,
LCB2, LIG4, LTE1, LTV1, MEP2, MET1, MKC1, MNT1, MPP10, MSN5, MTO1, NCR1, NDH51, NOP6, OAC1, PBR1, PDB1, PDC11, PGA30, PGA33, PLB5, PMC1, PRP5, PTP1, RCE1,
RIM8, RPS12, RPS6A, RTA2, SHE3, SLD1, SMP2, SNG4, SSO2, SVF1, TKL1, TLO5, TLO7, TLO8, TPI1, UFE1, USO6, UTR2, VAN1, WOR2, ZFU2

RNA-seq analysis - WT vs TF Deletion (indirect evidence; PMID 28787458). Strain SN152. Condition: Cells were spotted or spread on YPD medium plates and cultured at 37°C in air. Transcription factor gene deletion. Genes positively regulated (1575):
AAF1, AAH1, ABC1, ABP1, ACC1, ACF2, ACO1, ACO2, ACS2, ACT1, ADAEC, ADE12, ADE13, ADE17, ADE2, ADE5,7, ADE6, ADE8, ADH1, ADH5, VIP1, AGT1, AGE2, AGP2, AGP3,
AIP2, AKL1, ALG7, ALS1, ALS2, ALS3, ALS4, ALS5, ALS6, ALS7, ALS9, APC1, APE2, APM1, APR1, ARC1, ARD, ARG4, ARL3, ARO1, ARO2, ARO4, ARO8, ARP2, ARP3,
ARX1, ASC1, ASE1, ASH1, ASR1, ASR2, ATC1, ATG15, ATP1, ATP16, ATP17, ATP18, ATP19, ATP2, ATP5, ATP6, ATP8, ATP9, ATS1, BAS1, BDF1, BEM2, BFA1, BGL2, BLM3,
BMT3, BMT7, BNA4, BNR1, BRE1, BRF1, BRG1, BUD21, BUD22, BUD6, C1_00020C_A, C1_00030C_A, C1_00090W_A, C1_00100C_A, C1_00160C_A, C1_00210C_A, C1_00270W_A, C1_00330C_A, ATG18, C1_00540C_A, C1_00980W_A, C1_01130W_A, C1_01290C_A, HOT1, C1_01400C_A,
C1_01460W_A, C1_01470W_A, C1_01510W_A, C1_01590C_A, C1_01750W_A, PMP5, RSC2, C1_02850W_A, C1_02960C_A, TCB3, C1_03360W_A, C1_03370W_A, C1_03400W_A, C1_03440C_A, C1_03460C_A, C1_03660W_A, C1_03870C_A, CIS308, C1_04350C_A, C1_04590W_A, NEO1, C1_04850C_A, C1_04940C_A, C1_05250W_A, C1_05360C_A,
C1_05420W_A, C1_05540C_A, C1_05630C_A, C1_05670W_A, C1_05720W_A, C1_05790W_A, QCR10, C1_06470W_A, C1_06530C_A, C1_06600W_A, C1_06640C_A, C1_06670W_A, KIN28, C1_06760C_A, C1_06770W_A, C1_06820W_A, C1_06830W_A, C1_06890C_A, C1_06920C_A, C1_06980C_A, C1_07010W_A, C1_07150W_A, C1_07340W_A, C1_07440W_A, C1_07650W_A,
C1_07810C_A, C1_07990C_A, C1_08110W_A, OSH2, C1_08350C_A, C1_08390C_A, YPK1, C1_08700W_A, C1_08780W_A, C1_08930C_A, C1_09320C_A, C1_09430W_A, C1_09710C_A, C1_09750W_A, C1_09790C_A, C1_09810W_A, C1_09820C_A, C1_10090C_A, C1_10350C_A, C1_10420C_A, C1_10440W_A, C1_10500W_A, C1_10510W_A, C1_10710C_A, C1_10750C_A,
C1_10840C_A, C1_10880W_A, C1_10920W_A, C1_10960W_A, C1_11090C_A, C1_11140W_A, C1_11200W_A, C1_11250W_A, C1_11270W_A, C1_11610C_A, C1_11730W_A, C1_11930W_A, CWP419, C1_12350W_A, C1_12440W_A, C1_13040C_A, C1_13060C_A, C1_13130C_A, CGA1, C1_13820C_A, ZMS1, C1_14080W_A, RSC8, C1_14250C_A, C1_14310W_A,
C1_14330W_A, C1_14350W_A, AEP3, LSM5, C1_14430C_A, C1_14450C_A, RPN11, C1_14470W_A, C1_14480W_A, C1_14500C_A, C1_14520W_A, C1_14560C_A, C2_00060C_A, C2_00090W_A, C2_00110W_A, HMA1, C2_00180C_A, C2_00190C_A, C2_00220C_A, C2_00280C_A, C2_00360C_A, C2_00410C_A, C2_00540W_A, C2_00650W_A, C2_00730C_A,
C2_00940W_A, C2_01490C_A, C2_01500W_A, C2_01530C_A, C2_02490C_A, C2_02520W_A, C2_02570W_A, C2_02580W_A, BNA32, C2_02650C_A, C2_02660W_A, C2_02710C_A, C2_02720W_A, MUD2, C2_02820C_A, C2_02910W_A, BNA31, C2_03000C_A, C2_03020C_A, C2_03210W_A, C2_03410W_A, C2_03420C_A, C2_03490C_A, C2_03500W_A, SMX2,
C2_04080W_A, C2_04130W_A, C2_04170C_A, CWR1, C2_05160C_A, C2_05170W_A, C2_05330C_A, C2_05480C_A, C2_05530C_A, C2_05580W_A, C2_05600W_A, C2_05640W_A, C2_05710C_A, C2_05810W_A, C2_05910W_A, PPX1, C2_06230W_A, C2_06320W_A, C2_06630C_A, C2_06920C_A, C2_07110C_A, C2_07290W_A, C2_07360W_A, C2_07370W_A, C2_07390C_A,
C2_07420W_A, NAM8, C2_07550W_A, C2_07610C_A, C2_07760W_A, C2_07910C_A, C2_08020C_A, C2_08030W_A, C2_08060W_A, C2_08090W_A, C2_08830W_A, C2_08900W_A, C2_08920W_A, C2_08990C_A, C2_09100C_A, C2_09280C_A, RHA1, C2_09710C_A, C2_09910C_A, C2_10460C_A, C2_10470C_A, MIG2, C2_10630W_A, C2_10650W_A, C2_10670W_A,
C2_10680W_A, C2_10720C_A, C2_10730W_A, C2_10740C_A, ORC2, C2_10810W_A, C2_10820C_A, C2_10830W_A, C2_10850C_A, C2_10860C_A, C2_10870W_A, C3_00010C_A, C3_00030C_A, C3_00050C_A, C3_00100W_A, C3_00120W_A, C3_00130C_A, C3_00140W_A, C3_00150W_A, C3_00160C_A, C3_00190W_A, C3_00300W_A, C3_00360W_A, C3_00400C_A, C3_00410C_A,
C3_00420W_A, C3_00470W_A, C3_00570C_A, C3_00590W_A, C3_00790W_A, EIS1, C3_00940W_A, C3_01260C_A, C3_01510W_A, C3_01560W_A, C3_01660W_A, C3_01690W_A, PAL1, PMP3, C3_02020W_A, C3_02090C_A, C3_02260C_A, C3_02630C_A, C3_02710W_A, C3_02760C_A, C3_02870C_A, C3_02880W_A, C3_02900W_A, C3_02910W_A, WSS1,
C3_02980C_A, C3_02990C_A, C3_03000W_A, C3_03020W_A, C3_03100C_A, C3_03210W_A, C3_03230C_A, C3_03260W_A, MSL5, C3_03410C_A, PHB12, C3_03680W_A, C3_03860W_A, C3_03920W_A, C3_04150W_A, C3_04230W_A, C3_04260W_A, C3_04360W_A, SNU13, C3_04460W_A, C3_04700W_A, C3_04810C_A, C3_05140C_A, C3_05150W_A, C3_05160C_A,
C3_05320W_A, C3_05880C_A, HAL3, C3_05990C_A, C3_06110C_A, C3_06150W_A, C3_06160C_A, C3_06170C_A, C3_06280W_A, C3_06350W_A, C3_06370C_A, C3_06390W_A, C3_06440W_A, C3_06490W_A, C3_06750W_A, TAF12, C3_06830C_A, C3_06940W_A, C3_07280C_A, C3_07290W_A, C3_07380W_A, C3_07460W_A, PRP19, C3_07760C_A, C3_07770C_A,
C3_07800C_A, C3_07820W_A, C3_07850W_A, C3_07900C_A, C3_07910W_A, C3_07920W_A, C3_07930C_A, VMA6, C4_00030C_A, C4_00060W_A, C4_00070C_A, C4_00100C_A, C4_00230W_A, C4_00250W_A, C4_00260W_A, C4_00330C_A, C4_00380W_A, C4_00420C_A, C4_00460C_A, C4_00470C_A, C4_00490W_A, C4_00590C_A, C4_00680W_A, C4_00690C_A, C4_00730C_A,
C4_00840W_A, C4_00860C_A, C4_01710C_A, C4_01720C_A, C4_01960C_A, C4_02090C_A, C4_02260C_A, C4_02570C_A, C4_02580W_A, C4_02620C_A, C4_02680C_A, C4_02690W_A, C4_02850W_A, C4_02920W_A, DNF3, C4_03150W_A, C4_03190W_A, C4_03230C_A, AIF1, C4_03530W_A, C4_03700W_A, C4_03720C_A, C4_03830W_A, C4_03960W_A, C4_04240C_A,
C4_04250W_A, C4_04390W_A, SAK1, C4_04510W_A, C4_04560C_A, C4_04660C_A, C4_04720W_A, C4_04870C_A, C4_04920W_A, C4_05010W_A, C4_05180C_A, C4_05590W_A, SEG1, C4_05630W_A, C4_05730W_A, C4_05740C_A, C4_05790W_A, C4_06090C_A, NUM11, C4_06200W_A, C4_06210C_A, C4_06680C_A, C4_06770W_A, RVB1, C4_06850C_A,
MNN46, C4_07060W_A, C4_07080C_A, BRR2, C4_07130W_A, C4_07150W_A, C4_07160W_A, C4_07200C_A, C4_07220C_A, C4_07260W_A, C5_00040C_A, C5_00060C_A, C5_00080C_A, C5_00120W_A, C5_00130C_A, C5_00150C_A, C5_00160W_A, C5_00170W_A, C5_00260W_A, C5_00280C_A, C5_00320W_A, C5_00790C_A, C5_01070C_A, C5_01430C_A, C5_01540W_A,
C5_01550C_A, C5_01960C_A, C5_02040W_A, C5_02110W_A, C5_02130W_A, C5_02480W_A, C5_02780W_A, C5_02850W_A, C5_03140C_A, C5_03470C_A, C5_03480C_A, C5_03490C_A, C5_03550W_A, C5_03570W_A, C5_03640W_A, C5_03700C_A, C5_03920C_A, C5_04170W_A, C5_04330W_A, C5_04350C_A, COR1, C5_05270C_A, C5_05340W_A, C5_05360C_A, C5_05440C_A,
C5_05510C_A, C6_00080C_A, C6_00090W_A, RHT1, C6_00120W_A, C6_00170C_A, C6_00190W_A, C6_00210W_A, C6_00230W_A, C6_00260W_A, C6_00290W_A, C6_00310W_A, OCT1, C6_00390W_A, SME1, C6_00800C_A, C6_00890W_A, C6_01550C_A, C6_01870C_A, C6_01890C_A, C6_01980C_A, C6_02020C_A, SLM2, C6_02090C_A, C6_02330W_A,
C6_02480W_A, C6_02560W_A, C6_02810C_A, C6_03130W_A, C6_03180C_A, C6_03440W_A, C6_03460W_A, C6_03990C_A, C6_04100W_A, C6_04250W_A, C6_04440C_A, C6_04450W_A, C6_04470C_A, C6_04510C_A, C6_04530C_A, C6_04550C_A, C6_04560W_A, C6_04650W_A, C7_00010C_A, C7_00030W_A, C7_00040C_A, C7_00060C_A, C7_00070C_A, C7_00120W_A, C7_00130W_A,
C7_00160C_A, C7_00190W_A, C7_00200W_A, C7_00220W_A, C7_00230W_A, C7_00250C_A, C7_00260C_A, C7_00310C_A, C7_00330C_A, C7_00430W_A, C7_00490C_A, C7_00500W_A, CTR9, INP52, C7_00830C_A, C7_01030C_A, MSC3, C7_01650W_A, C7_01940C_A, C7_01950W_A, C7_02420C_A, C7_02430C_A, C7_03050W_A, C7_03200C_A, C7_03660C_A,
